Pathway: urate degradation
Organism: Deinococcus radiodurans (strain ATCC 13939 / DSM 20539 / JCM 16871 / CCUG 27074 / LMG 4051 / NBRC 15346 / NCIMB 9279 / VKM B-1422 / R1)

Class: Purine metabolism

Sub-pathway: (S)-allantoin from urate
Step 2 of 3: 5-hydroxyisourate hydrolase, gene DR_1161, UniProt Q9RV69, EC 3.5.2.17
  5-hydroxyisourate + H2O = 5-hydroxy-2-oxo-4-ureido-2,5-dihydro-1H-imidazole-5-carboxylate + H(+) [RHEA:23736]
